Regulated operon: fhuD
Species: Bacillus subtilis 168
Database: DBTBS 4.1

Genes
Genes Synonyms Direction Genome position Function COG ID
fhuD
+ 3418474..3419421 COG0614P

Operon evidence: Genome analysis
Reference:

Promoters

Binding factor Regulation Location Absolute position Binding seq.(cis-element) Experimental evidence
Fur Negative ND 3418409..3418458 GTGGTATAATCACAGATGATAATGATTCTCTTTTTCATCTATCTTTTAGA Baichoo N, et al. (2002): FT

Terminator

Terminator sequence Absolute position Position from stop codon Free energy [kcal/mol] Downstream of
CAAAAGAGCCGCCTGCCCGCGGCTCTTTTGCTTATTTATA
     >>>>>>>      <<<<<<<
3419428..3419447
7..26
-14.8
fhuD
